TSNARE1
Organism: Homo sapiens
Identifier: Q96NA8
Protein name: t-SNARE domain-containing protein 1

Regulation collected from pathway and interaction resources:
- E2F4 (Transcription factor E2F4) regulates transcription of TSNARE1 [HTRIdb; PMID 17531812]
- Transcription factors without a cited paper, each regulates transcription of TSNARE1: E2F1 [PAZAR, RegNetwork, TRED, DoRothEA confidence A]

Intercellular roles and location: intracellular, transmembrane